# Meningiomas, Multiple
Organism: Homo sapiens
Source: DisGeNet, disease

Members (17):
1. AKT1, ALAD, BAP1, CST3, CSTB, CTSL, HES1, MLLT10, MN1, NF2, PDGFB, PGR, PTEN, SMARCB1, SMARCE1, SMO, SUFU